Evolution of Wnt signaling pathway in the ascrotal mammals
Evolutionary Dampening of Wnt Signaling May Contribute to Naturally Ascrotal Testes in Mammals. Simin Chai, et al. Mol Biol Evol. 2025 Dec;42(12). PMC12684726, F6

The evolution of Wnt signaling pathway in the ascrotal mammals. Genes with positive selection (identified by PAML) and differential expression, proteins with the specific amino acid substitution, and RESs with specific genetic changes were shown

Text mining of the figure suggests these Homo sapiens genes: WNT3, WNT5A, WNT6, WNT9A, WNT9B, FZD5, FZD6, SOST, FZD7, FZD10, LRP6, LRP5, FRZB, SFRP2, SFRP5, ZNRF3, GSK3B, APC, DVL1, CSNK2A2, CTNNB1, RNF43, LGR4, LGR6, LGR5, PRICKLE2, GPC4, PLCB3, RAC1, DAAM1, SOX17, TCF7, TCF7L2, MAPK10, RHOA, JUN, ROCK2, PPP3R1, CAMK2A, PPP3CA
